FBXO8
Organism: Homo sapiens
Identifier: Q9NRD0
Protein name: F-box only protein 8

Regulation collected from pathway and interaction resources:
- AR (Androgen receptor) regulates transcription of FBXO8 [HTRIdb; PMID 20610535]
- E2F4 (Transcription factor E2F4) regulates transcription of FBXO8 [HTRIdb; PMID 17531812]
- FOXP3 (Forkhead box protein P3) regulates transcription of FBXO8 [HTRIdb; PMID 20554955]

Intercellular roles and location: intracellular, transmembrane